LBP (lipopolysaccharide binding protein)
Signalling relations curated in SPIKE. Organism: Homo sapiens.

- Upstream: AP-1_I activates (+) LBP by transcription regulation. human hepatoma cell line [Kirschning 1997, PMID 9442384]
- Upstream: CEBPB activates (+) LBP by transcription regulation. human hepatoma cell line [Kirschning 1997, PMID 9442384]
- Downstream: LBP activates (+) CD14. Extracted automatically from Kegg XML filespath:hsa04620